microcystin RR
Mus musculus, Comparative Toxicogenomics Database, MeSH C063855

Microcystin RR results in increased expression of protein:
- Ace, Agt, Avp (PMID 28330766)
- Bax, Hspa5, Trp53 (PMID 20196164)

Microcystin RR results in increased expression of mRNA:
- Ace, Agt (PMID 28330766)

Microcystin RR results in decreased expression of protein:
- Alb (PMID 28330766)
- Bcl2 (PMID 20196164)

Microcystin RR results in increased activity of protein:
- Gpt (PMID 28330766)

Interactions in context:
- aliskiren inhibits the reaction [microcystin RR results in increased expression of AGT protein] (PMID 28330766)

Effects on cell and tissue processes:
- [microcystin RR affects glucose homeostasis] which results in decreased abundance of Blood Glucose, in Serum (PMID 33498948)
- aliskiren inhibits the reaction [microcystin RR affects regulation of urine volume] (PMID 28330766)
- microcystin RR affects regulation of urine volume (PMID 28330766)
